Relations of Homo sapiens TNFRSF10C in Comparative Toxicogenomics Database, through Pathway Commons
Gene-to-gene relations here were derived automatically, often by joining two papers through a shared chemical. They need not mean that one gene acts on the other.

TNFRSF10C has its expression controlled by NOG [PMID 27188386]; TGFB1 [PMID 30165855]; TNFSF10 [PMID 17767197].
TNFRSF10C is affected by 17beta-estradiol [PMID 30165855]; 4,4'-sulfonyldiphenol [PMID 30616060]; 5-fluorouracil [PMID 15585621]; Arsenic Trioxide [PMID 27430728]; CGP 52608 [PMID 28238834]; Glyphosate [PMID 31295307]; Resveratrol [PMID 22406996]; Selenium [PMID 17293063]; aflatoxin B1 [PMID 22100608, 27153756]; all-trans-retinoic acid [PMID 16242776, 33167477]; aripiprazole [PMID 31476115]; arsenite(3-) [PMID 23974009]; benzo[a]pyrene [PMID 20064835, 27901495, 32234424]; benzo[a]pyrene diol epoxide I [PMID 20382639]; bis(2-ethylhexyl) phthalate [PMID 31163220]; bisphenol A [PMID 22258036, 22574217]; cisplatin [PMID 21532991, 27392435]; curcumin [PMID 27430728]; diazinon [PMID 22964155]; dorsomorphin [PMID 27188386]; doxorubicin [PMID 25529476, 29803840, 30031762]; entinostat [PMID 26272509, 27188386]; fonofos [PMID 22847954]; mercury dibromide [PMID 26272509, 27188386]; methotrexate [PMID 17696278].
TNFRSF10C is affected by ozone [PMID 23033980, 31476115]; paracetamol [PMID 29067470]; parathion [PMID 22847954]; phenylmercury acetate [PMID 26272509, 27188386]; tamoxifen [PMID 17767197]; terbufos [PMID 22847954]; trichostatin A [PMID 24935251]; valproic acid [PMID 23179753, 26272509, 27188386]; vemurafenib [PMID 27169980].
TNFRSF10C is in a complex with RORA.